XRCC4 (Homo sapiens): relations recorded in Comparative Toxicogenomics Database
Pathway Commons computed the links between genes from records about chemicals. Many just mean that two genes share a chemical or a treatment in the cited papers.

XRCC4 has its expression controlled by BRCA1 [PMID 16417649].
XRCC4 is affected by (+)-taxifolin [PMID 17541156]; (-)-epigallocatechin 3-gallate [PMID 22079256]; 2-palmitoylglycerol [PMID 37199045]; 3-chlorophenol [PMID 18486366]; Arsenic [PMID 21332098]; Arsenic Trioxide [PMID 17530438]; FR900359 [PMID 37730182]; Lactic Acid [PMID 30851411]; N-Nitrosopyrrolidine [PMID 32234424]; O-methyleugenol [PMID 32234424]; Zinc deficiency [PMID 18356318]; aflatoxin B1 [PMID 20106945]; aflatoxin M1 [PMID 30928695]; aristolochic acid A [PMID 33212167]; benzo[a]pyrene [PMID 19770486, 20064835, 20106945, 21632981, 21715664, 22316170 and 2 more]; benzo[a]pyrene diol epoxide I [PMID 19150397, 20018196, 26238291]; cadmium atom [PMID 31738976]; caffeine [PMID 35688186]; camptothecin [PMID 30720231]; chlorpromazine [PMID 15924885]; chromium(6+) [PMID 27793765]; coumarin [PMID 35688186]; curcumin [PMID 21332098]; doxorubicin [PMID 30031762]; entinostat [PMID 27188386].
XRCC4 is affected by etoposide [PMID 16417649]; formaldehyde [PMID 23649840]; gallic acid [PMID 34408198]; irinotecan [PMID 15956246]; ivermectin [PMID 32959892]; lead(0) [PMID 22313790]; methylarsonous acid [PMID 22108045]; nickel atom [PMID 25583101]; nickel dichloride [PMID 28472268]; paracetamol [PMID 29067470]; pentachlorophenol [PMID 18486366]; potassium chromate [PMID 22079256]; progesterone [PMID 18070364]; taurine [PMID 16579726]; valproic acid [PMID 17963808, 25979313]; vorinostat [PMID 27188386].